MNXR178245: RXN-4264.c.plantexp.NAD_NADH

Reaction: NADH (MNXM10) + H(+) (MNXM1) + campest-4-en-3-one (MNXM735332) = campesterol (MNXM731577) + NAD(+) (MNXM8)
Mass and charge balanced.
EC numbers: 1.1.1.51 (3(or 17)beta-hydroxysteroid dehydrogenase)

The same reaction in each source database:
- ModelSEED rxn28283 (RXN-4264.c.plantexp.NAD_NADH): NAD + Campesterol = NADH + H+ + Campest-4-en-3-one
